EC 2.1.1.164: demethylrebeccamycin-D-glucose O-methyltransferase

Class: Transferases (EC 2.-.-.-) > Transferring one-carbon groups (EC 2.1.-.-) > Methyltransferases (EC 2.1.1.-)
Reaction catalysed:
- 4'-demethylrebeccamycin + S-adenosyl-L-methionine = rebeccamycin + S-adenosyl-L-homocysteine + H(+)
Rhea reactions: 4'-demethylrebeccamycin + S-adenosyl-L-methionine = rebeccamycin + S-adenosyl-L-homocysteine + H(+) (RHEA:27353)
Comments:
- Catalyzes the last step in the biosynthesis of rebeccamycin, an indolocarbazole alkaloid produced by the bacterium Lechevalieria aerocolonigenes.
- The enzyme is able to use a wide variety substrates, tolerating variation on the imide heterocycle, deoxygenation of the sugar moiety, and even indolocarbazole glycoside anomers.

Swiss-Prot proteins (1 in 1 organisms):
- Lentzea aerocolonigenes (Lechevalieria aerocolonigenes) (Saccharothrix aerocolonigenes): rebM (Q8KZ94)
